Beta-Ala-His dipeptidase (gene CNDP1, UniProt Q96KN2, HMDBP00473, locus 18q22.3); also called CNDP dipeptidase 1, Carnosine dipeptidase 1, Glutamate carboxypeptidase-like protein 2, Serum carnosinase

Organism: Homo sapiens
EC: 3.4.13.20
Location: Secreted
General function: Involved in metallopeptidase activity
Specific function: Preferential hydrolysis of the beta-Ala-|-His dipeptide (carnosine), and also anserine, Xaa-|-His dipeptides and other dipeptides including homocarnosine
Domains: Peptidase_M20 (PF01546), M20_dimer (PF07687)

Pathways
beta-Alanine metabolism (map00410); Carnosinuria, carnosinemia (SMP00493); GABA-Transaminase Deficiency (SMP00351); Histidine metabolism (SMP00044); Histidinemia (SMP00191); Ureidopropionase Deficiency (SMP00492)

Associated metabolites
beta-Alanine; Anserine; L-Histidine; Carnosine; 1-Methylhistidine (PMID 7375183); Citric acid; 3-Methylhistidine; Water; Cadmium; Homocarnosine

Gene Ontology
Function: metallopeptidase activity; binding; catalytic activity; hydrolase activity; protein binding; peptidase activity, acting on l-amino acid peptides; peptidase activity
Process: protein metabolic process; proteolysis; metabolic process; macromolecule metabolic process

References
PMID 15489334, PMID 12975309, PMID 16335952, PMID 16046297, PMID 7116644, PMID 6616870, PMID 12473676